MNXR118726: reaction in the MetaNetX namespace

Reaction: L-xylopyranose (MNXM59593) = L-xylose (MNXM734858)
Mass and charge balanced.
Compounds:
- L-xylopyranose (MNXM59593; chebi:59275), C5H10O5, charge 0, SMILES OC1OC[C@H](O)[C@@H](O)[C@@H]1O
- L-xylose (MNXM734858; chebi:17979), C5H10O5, charge 0, SMILES O=C[C@@H](O)[C@H](O)[C@@H](O)CO

The same reaction in each source database:
- MetaCyc RXN-14504: aldehydo-L-xylose => L-xylopyranose
- ModelSEED rxn44890: C11476 = L-xylopyranose
